Alternate Carbon Metabolism in Blattabacterium cuenoti
Subsystem of González-Domenech2012_MetabolicNetwork_iCG238 (BioModels MODEL1110130000), a genome-scale metabolic model of Blattabacterium cuenoti. It holds 1 reaction and 1 gene.

1. glycerol kinase (GLYK), EC 2.7.1.30
   ATP_C10H12N5O13P3 + Glycerol_C3H8O3 => ADP_C10H12N5O10P2 + Glycerol 3-phosphate_C3H7O6P + H+_H  (cytosol)
   Genes: BLBBGE_459